MNXR196419: threonine ammonia-lyase

Reaction: (Z)-2-aminobutenoic acid = 2-iminobutanoate
Mass and charge balanced.
Compounds:
- (Z)-2-aminobutenoic acid (MNXM1368149; chebi:18820), C4H7NO2, charge 0, SMILES C/C=C(\N)C(=O)O
- 2-iminobutanoate (MNXM145836; chebi:76545), C4H7NO2, charge 0, SMILES CCC(=[NH2+])C(=O)[O-]
EC numbers: 4.3.1.19 (threonine ammonia-lyase)

The same reaction in each source database:
- KEGG R11101: 2-Aminobut-2-enoate <=> 2-Iminobutanoate
- MetaCyc RXN-15121: (Z)-2-aminobutenoate => 2-iminobutanoate
- ModelSEED rxn47659: 2-Aminobut-2-enoate = 2-iminobutanoate
